Organism: Arabidopsis thaliana
Source: AraCyc PMN 17

Steps:
1. L-cysteine + hydrogen cyanide => hydrogen sulfide + 3-cyano-L-alanine + H+ (EC 4.4.1.9)
   enzyme: L-3-cyanoalanine synthase, encoded by AT3G61440; evidence: PMID 10889265. Note: The cDNA encoding the β-cyanolanine synthase (CAS) involved in the degradation of cyanide was identified and partially characterized in Arabidopsis thaliana. The molecular function was confirmed by recombinant expression of the gene in E. coli and by the specific inhibition of the enzyme using CAS-raised antibodies [PMID 10889265].
   enzyme: L-3-cyanoalanine synthase, encoded by AT3G04940, AT5G28020

Genes (3): CYSC1, CYSD1, CYSD2

The pathway described above is: cyanide degradation

Identifier: P401-PWY
Pathway class: Degradation/Utilization/Assimilation - Other
Linked pathways: 3-cyano-L-alanine -> cyanide detoxification I; hydrogen cyanide -> ethene biosynthesis I (plants)
References: PMID 10889265, 16593463, 5784950

Summary:
Supporting evidence for this pathway in Arabidopsis thaliana col: This pathway is on the list of Ubiquitous Plant Pathways (UPP) that was generated for the COMET project, which includes pathways that are thought to be present in all or most land plants. All UPP pathways are automatically imported into databases regardless of Pathologic predictions. Summary from MetaCyc: Chromobacterium violaceum is a cyanogenic species. Cyanide is formed as a secondary metabolite and is quickly degraded. Although the organism contains three enzymes capable of cyanide degradation, β-cyano-L-alanine synthase is the enzyme active in vivo [PMID 3532718].
